Organism: Homo sapiens
Source: UniProt family, family

Members (23):
- ASCC3, BLM, DDX60, DDX60L, DHX58, DICER1, ERCC2, ERCC3, FBH1, HELQ, HFM1, IFIH1, MTREX, PIF1, RECQL, RECQL4, RECQL5, RIGI, RTEL1, SKIC2, SNRNP200, SUPV3L1, WRN

Category: Helicase